SCF-FBXL3 (SKP1-CUL1-F-box-protein (SCF) E3 ubiquitin ligase complex)
Signalling relations curated in SPIKE. Organism: Homo sapiens.

Complex with members: SKP1, FBXL3, CUL1
Downstream: SCF-FBXL3 inhibits (-) CRY1 by ubiquitination [Kang 2010, PMID 20304803] [Busino 2007, PMID 17463251]
Downstream: SCF-FBXL3 inhibits (-) CRY2 by ubiquitination [Kang 2010, PMID 20304803] [Busino 2007, PMID 17463251]